LrcC, Macrolactam synthetase (MITE MITE0000209; genpept XMN14537.1)

Auxiliary enzymes: LrcB1 (Peptidase subunit); LrcB2 (Peptidase subunit)

Reaction 1: macrolactam formation. Lassopeptide macrolactam formation after N-terminal cleavage
  CC(C)[C@H](NC(=O)CNC(=O)[C@H](CCCNC(=N)N)NC(=O)CNC(=O)[C@H](Cc1ccccc1)NC(=O)[C@H](CCCCN)NC(=O)CNC(=O)[C@H](CC(=O)O)NC(=O)CNC(=O)[C@@H]1CCCN1C(=O)[C@H](CCCCN)NC(=O)[C@H](CO)NC(=O)[C@H](CCCCN)NC(=O)[C@H](CCCCN)NC(=O)[C@@H](N)CO)C(=O)N[C@@H](CCCCN)C(=O)N[C@@H](CCCNC(=N)N)C(=O)NCC(=O)O => CC(C)[C@H](NC(=O)CNC(=O)[C@H](CCCNC(=N)N)NC(=O)CNC(=O)[C@H](Cc1ccccc1)NC(=O)[C@H](CCCCN)NC(=O)CNC(=O)[C@@H]1CC(=O)N[C@@H](CO)C(=O)N[C@@H](CCCCN)C(=O)N[C@@H](CCCCN)C(=O)N[C@@H](CO)C(=O)N[C@@H](CCCCN)C(=O)N2CCC[C@H]2C(=O)NCC(=O)N1)C(=O)N[C@@H](CCCCN)C(=O)N[C@@H](CCCNC(=N)N)C(=O)NCC(=O)O (Lassopeptide macrolactam formation of intermediately-cleaved LrcA) [intermediate]
  reaction SMARTS: [#6:1]-[#6:2](/[#6@@:4](-[#6:107](-[#7:109]\[#6@:110](-[#6:116](-[#7:118]/[#6@:119](-[#6:127](-[#7:129]-[#6:130]-[#6:131](-[#8:133])=[#8:132])=[#8:128])-[#6:120]-[#6:121]-[#6:122]-[#7:123]-[#6:124](-[#7:126])=[#7:125])=[#8:117])-[#6:111]-[#6:112]-[#6:113]-[#6:114]-[#7:115])=[#8:108])-[#7:5]-[#6:6](-[#6:8]-[#7:9]-[#6:10](/[#6@@:12](-[#7:20]-[#6:21](-[#6:23]-[#7:24]-[#6:25](\[#6@@:27](-[#7:35]-[#6:36](\[#6@@:38](-[#7:44]-[#6:45](-[#6:47]-[#7:48]-[#6:49](\[#6@@:51](-[#7:56]-[#6:57](-[#6:59]-[#7:60]-[#6:61](/[#6@:63]1-[#7:67](-[#6:68](\[#6@@:70](-[#7:76]-[#6:77](/[#6@@:79](-[#7:82]-[#6:83](\[#6@@:85](-[#7:91]-[#6:92](/[#6@@:94](-[#7:100]-[#6:101](-[#6@:103](-[#6:105]-[#8:106])/[#7:104])=[#8:102])-[#6:95]-[#6:96]-[#6:97]-[#6:98]-[#7:99])=[#8:93])-[#6:86]-[#6:87]-[#6:88]-[#6:89]-[#7:90])=[#8:84])-[#6:80]-[#8:81])=[#8:78])-[#6:71]-[#6:72]-[#6:73]-[#6:74]-[#7:75])=[#8:69])-[#6:66]-[#6:65]-[#6:64]-1)=[#8:62])=[#8:58])-[#6:52]-[#6:53](-[#8:55])=[#8:54])=[#8:50])=[#8:46])-[#6:39]-[#6:40]-[#6:41]-[#6:42]-[#7:43])=[#8:37])-[#6:28]-[#6:29]1:[#6:34]:[#6:33]:[#6:32]:[#6:31]:[#6:30]:1)=[#8:26])=[#8:22])-[#6:13]-[#6:14]-[#6:15]-[#7:16]-[#6:17](-[#7:19])=[#7:18])=[#8:11])=[#8:7])-[#6:3]>>[#6:3]-[#6:2](/[#6@@:4](-[#6:107](-[#7:109]\[#6@:110](-[#6:116](-[#7:118]/[#6@:119](-[#6:127](-[#7:129]-[#6:130]-[#6:131](-[#8:133])=[#8:132])=[#8:128])-[#6:120]-[#6:121]-[#6:122]-[#7:123]-[#6:124](-[#7:126])=[#7:125])=[#8:117])-[#6:111]-[#6:112]-[#6:113]-[#6:114]-[#7:115])=[#8:108])-[#7:5]-[#6:6](-[#6:8]-[#7:9]-[#6:10](/[#6@@:12](-[#7:20]-[#6:21](-[#6:23]-[#7:24]-[#6:25](\[#6@@:27](-[#7:35]-[#6:36](\[#6@@:38](-[#7:44]-[#6:45](-[#6:47]-[#7:48]-[#6:49](\[#6@:51]1-[#7:56]-[#6:57](-[#6:59]-[#7:60]-[#6:61](/[#6@:63]2-[#7:67](-[#6:68](\[#6@@:70](-[#7:76]-[#6:77](/[#6@@:79](-[#7:82]-[#6:83](\[#6@@:85](-[#7:91]-[#6:92](/[#6@@:94](-[#7:100]-[#6:101](-[#6@@:103](/[#7:104]-[#6:53](=[#8:54])-[#6:52]-1)-[#6:105]-[#8:106])=[#8:102])-[#6:95]-[#6:96]-[#6:97]-[#6:98]-[#7:99])=[#8:93])-[#6:86]-[#6:87]-[#6:88]-[#6:89]-[#7:90])=[#8:84])-[#6:80]-[#8:81])=[#8:78])-[#6:71]-[#6:72]-[#6:73]-[#6:74]-[#7:75])=[#8:69])-[#6:66]-[#6:65]-[#6:64]-2)=[#8:62])=[#8:58])=[#8:50])=[#8:46])-[#6:39]-[#6:40]-[#6:41]-[#6:42]-[#7:43])=[#8:37])-[#6:28]-[#6:29]1:[#6:34]:[#6:33]:[#6:32]:[#6:31]:[#6:30]:1)=[#8:26])=[#8:22])-[#6:13]-[#6:14]-[#6:15]-[#7:16]-[#6:17](-[#7:19])=[#7:18])=[#8:11])=[#8:7])-[#6:1]
  evidence: Heterologous expression; doi:10.1038/s41586-025-08723-7

References: doi:10.1038/s41586-025-08723-7